# Pipotiazine (INN)
KEGG drug D08385
Also called: Piportil (TN)

## Properties
  Formula: C24H33N3O3S2
  Exact mass: 475.1963
  Mol weight: 475.67

## Efficacy
  Antipsychotic, Neuroleptic

## Targets
  DRD2
  DRD1
  HTR2A
  HTR1A

## Pathways of the targets
  Neuroactive ligand-receptor interaction (hsa04080)
  Serotonergic synapse (hsa04726)
  Dopaminergic synapse (hsa04728)

## Interactions
  Drug interaction

## Class
  Neuropsychiatric agent
  DG03200  Antipsychotic agent
  DG01905  Phenothiazine antipsychotics

## Classification
  Anatomical Therapeutic Chemical (ATC) classification > N NERVOUS SYSTEM > N05 PSYCHOLEPTICS > N05A ANTIPSYCHOTICS > N05AC Phenothiazines with piperidine structure > N05AC04 Pipotiazine
  Drug groups > Neuropsychiatric agent > DG03200  Antipsychotic agent > DG01905  Phenothiazine antipsychotics > DG00884  Pipotiazine
  Target-based classification of drugs > G Protein-coupled receptors > Rhodopsin family > Dopamine > DRD1
  Target-based classification of drugs > G Protein-coupled receptors > Rhodopsin family > Dopamine > DRD2
  Target-based classification of drugs > G Protein-coupled receptors > Rhodopsin family > Serotonin > HTR1A
  Target-based classification of drugs > G Protein-coupled receptors > Rhodopsin family > Serotonin > HTR2A

## Comment
  Phenothiazine derivative
  ATC code: N05AC04
  Chemical structure group: DG00884

## Cross-references
  CAS: 39860-99-6
  PubChem: 96025071
  LigandBox: D08385
  NIKKAJI: J16.029F
